Text mining of the figure suggests these Homo sapiens genes: CD28, AGAP2, DCD, AGTRAP, ATF2, TRPV4, ENPP1, FITM2, RND3, DR1, NRG1, PPARA, MERTK, PAQR3, AMH, DUSP12, TMEM26, STS, ACE2, ACE, OSM, LIPE, STAT4, IRS1, TRPM2, FTO, TNF, NLRX1, FNDC4, LPL, USP18, CX3CR1, DLK1, CD3E, LCAT, DHRS9, ARG2, POMC, TLR9, MPO, TBX21, LCN2, ATM, DPP4, NLRP3, KCP, CD86, C5, EGF, GCK, ABO, LY86, CCR2, EBF1, CYP2E1, ARG1, CCL4, MLKL, TLR3, PRKCZ, TIRAP, FAS, NPPC, NOX4, ADA, EGFR, GGT1, SOCS7, CCR7, IRF1, BMP4, DOCK2, NR3C2, IRAK3, IRF4, TLR2, MME, NAPSA, ANGPT2, TINCR, HGF, SIRT1, CD4, TRIB3, RIPK3, ADM2, IL34, RORA, OGG1, NRG4, MAFB, HDAC4, LDLR, ABCA1, ADAM28, GRB10, TRAF1

Caption: The figure shows Selected subnetwork of the differential network for Aorta tissue in Diabetes. In detail, starting from the differential network, we highlighted the genes involved in the pathways resulted from enriched analysis in different colours, whereas the genes not involved in pathways are identified in grey. In particular, the genes involved Toll-like receptor signaling pathway are coloured in blue, the genes involved in NOD-like receptor signaling pathway are coloured in yellow, the genes involved in Hepatitis B are coloured in pink, and the genes involved in Shigellosis are coloured in purple
Paper: Non parametric differential network analysis: a tool for unveiling specific molecular signatures. Pietro Hiram Guzzi, et al. BMC Bioinformatics. 2024;25(NA). PMC11575037, F5
Pathway figure: Figure shows Selected subnetwork of the differential network for Aorta tissue in Diabetes
